Compound: RU 5135
KEGG compound C13797

## Properties
Formula: C18H28N2O2
Exact mass: 304.2151
Mol weight: 304.4271

## Cross-references
CAS: 78774-26-2
PubChem: 854042
ChEBI: 34944
NIKKAJI: J23.766C
